A mathematical model (Saccharomyces cerevisiae S288C)


Species
- alpha-factor: symbol P0; initial 0
- Ste2_receptor: symbol P1; initial 0; UniProt D6VTK4 STE2
- receptor_factor_complex: symbol P2; initial 0; PubChem 16130931; UniProt D6VTK4 STE2
- receptor_complex: symbol P3; initial 0; UniProt D6VTK4 STE2; PubChem 16130931
- trimer_bound_to_receptor: symbol P4; initial 0; UniProt P18852 STE18; UniProt P18851 STE4; UniProt P10823 GPA2; UniProt P08539 GPA1; UniProt P39717 GPB2; UniProt Q08886 GPB1; UniProt D6VTK4 STE2
- G_alpha_GTP: symbol P5; initial 0; UniProt P10823 GPA2; UniProt P08539 GPA1
- G_beta_gamma_dimer: symbol P6; initial 0; UniProt P39717 GPB2; UniProt Q08886 GPB1; UniProt P18852 STE18
- Cdc24: symbol P7; initial 0; UniProt P11433 CDC24
- Cdc42(at_pm): symbol P8; initial 0; UniProt P19073 CDC42
- Ste20: symbol P9; initial 0; UniProt Q03497 STE20
- Ste5(scaffold): symbol P10; initial 0; UniProt A6ZY66
- Ste5/Ste11: symbol P11; initial 0; UniProt A6ZY66; UniProt A7A1P0 STE11
- Fus3: symbol P12; initial 0; UniProt P16892 FUS3
- Ste7/Fus3: symbol P13; initial 0; UniProt P06784 STE7; UniProt A6ZKT2
- MAPK_complex1: symbol P14; initial 0; UniProt A6ZY66; UniProt A6ZKT2; UniProt P06784 STE7; UniProt A7A1P0 STE11
- Ste20_at_pm: symbol P15; initial 0; UniProt Q03497 STE20
- complex3: symbol P17; initial 0; UniProt A6ZY66; UniProt A6ZKT2; UniProt P06784 STE7; UniProt A7A1P0 STE11
- complex2: symbol P16; initial 0; UniProt A7A1P0 STE11; UniProt P06784 STE7; UniProt A6ZKT2; UniProt A6ZY66
- Fus3PP: symbol P19; initial 0; UniProt P16892 FUS3
- complex4: symbol P18; initial 0; UniProt A7A1P0 STE11; UniProt P06784 STE7; UniProt A6ZKT2; UniProt A6ZY66
- repr_complex: symbol P21; initial 0; UniProt D6VTK4 STE2
- compl_without_Fus3: symbol P20; initial 0; UniProt A6ZY66; UniProt P06784 STE7; UniProt A7A1P0 STE11
- free_Ste12: symbol P23; initial 0; UniProt P13574 STE12
- Dig1/Dig2: symbol P22; initial 0; UniProt Q03063 DIG1; UniProt Q03373 DIG2
- Msg5: symbol P25; initial 0; UniProt P38590 MSG5
- Ste12: symbol P24; initial 0; UniProt P13574 STE12
- other_genes: symbol P27; initial 0
- Fus3_dephos: symbol P26; initial 0; UniProt P16892 FUS3
- Bar1: symbol P29; initial 0; UniProt P12630 BAR1
- Bar1_in_nucleus: symbol P28; initial 0; UniProt P12630 BAR1
- Far1: symbol P31; initial 0; UniProt P21268 FAR1
- inact_Far1: symbol P30; initial 0; UniProt P21268 FAR1
- phos_Sst2: symbol P34; initial 0; UniProt P11972 SST2
- Sst2: symbol P35; initial 0; UniProt P11972 SST2
- Far1_in_cytosol: symbol P32; initial 0; UniProt P21268 FAR1
- Sst2_in_nucleus: symbol P33; initial 0; UniProt P11972 SST2
- unphos_Kss1: symbol P38; initial 0; UniProt P14681 KSS1
- Akr1: symbol P39; initial 0; UniProt P39010 AKR1
- inact_component: symbol P36; initial 0; UniProt D6VTK4 STE2
- phos_Kss1: symbol P37; initial 0; UniProt P14681 KSS1
- Yck1/Yck2_at_pm: symbol P40; initial 0; UniProt P23291 YCK1; UniProt P23292 YCK2
- inact_receptor: symbol P41; initial 0; UniProt D6VTK4 STE2

Reactions
1. MATalpha_cell_(surrounding): (nothing) => alpha-factor
   GO:0071834
2. binding_factor_to_receptor (protein complex formation): Ste2_receptor + alpha-factor => receptor_factor_complex
   GO:0005102
3. receptor_synthesis: (nothing) => Ste2_receptor
   GO:0006412
4. receptor_conformation_change (conformational transition): receptor_factor_complex => receptor_complex
   GO:0008150
5. division(in_alpha_subunit:GDP->GTP): trimer_bound_to_receptor + receptor_complex => G_beta_gamma_dimer + G_alpha_GTP
   GO:0043241
6. hydrolysis_GTP->GDP: G_alpha_GTP + G_beta_gamma_dimer => trimer_bound_to_receptor
   GO:0006461
7. interact_through_Far1: G_beta_gamma_dimer + Far1_in_cytosol => G_beta_gamma_dimer + Cdc24
   GO:0005102
8. Cdc42:GDP->GTP (phosphorylation): Cdc24 => Cdc42(at_pm)
   GO:0043088
9. active_Cdc42_constitutive_at_pm: (nothing) => Cdc42(at_pm)
10. binding_to_Ste20 (protein complex formation): G_beta_gamma_dimer => G_beta_gamma_dimer + Ste20
   GO:0005515, GO:0006461
11. Ste20_activated: Cdc42(at_pm) + Ste20 => Ste20_at_pm
   GO:0005102
12. binding_to_Ste5 (protein complex formation): G_beta_gamma_dimer => G_beta_gamma_dimer + Ste5(scaffold)
   GO:0005515, GO:0006461
13. Ste5_binds_Ste11 (protein complex formation): Ste5(scaffold) => Ste5/Ste11
   GO:0005515
14. Fus3_synth: (nothing) => Fus3
   GO:0006412
15. Fus3_binds_Ste7 (protein complex formation): Fus3 => Ste7/Fus3
   GO:0005515
16. complex-formation (protein complex formation): Ste5/Ste11 + Ste7/Fus3 => MAPK_complex1
   GO:0006461
17. Ste11_phos_Ste7 (phosphorylation): complex2 => complex3
   GO:0006468
18. Ste20_phos_Ste11 (phosphorylation): MAPK_complex1 + Ste20_at_pm => complex2
   GO:0006468
19. Fus3PP-release: complex4 => Fus3PP + compl_without_Fus3
   GO:0043241
20. Ste7_phos_Fus3 (phosphorylation): complex3 => complex4
   GO:0006468
21. Ste12_inhibit_phos (phosphorylation): repr_complex + Fus3PP => Dig1/Dig2
   GO:0006468
22. binding_free_Fus3 (protein complex formation): Fus3 + 2 compl_without_Fus3 => complex3
   GO:0005515, GO:0006461
23. Ste12_phos (phosphorylation): Fus3PP + free_Ste12 => Ste12
   GO:0006468
24. Ste12-release: Dig1/Dig2 => free_Ste12
   GO:0043241
25. Fus3PP_dephos (dephosphorylation): Msg5 + Fus3PP => Fus3_dephos
   GO:0006470
26. transcr_activation: Ste12 => inact_Far1 + Bar1_in_nucleus + other_genes + Msg5 + Sst2_in_nucleus
   GO:1901485
27. cell_fusion: other_genes => (nothing)
   GO:0010514
28. repression_through_Fus3: Fus3_dephos + Ste12 => repr_complex
   GO:0043433
29. factor_destruction: Bar1 + alpha-factor => (nothing)
   GO:0043171
30. transport_out_of_cell: Bar1_in_nucleus => Bar1
   GO:0071806
31. cell_cycle_arrest_in_G1: Far1 => (nothing)
   GO:0000321
32. Far1-phos (phosphorylation): inact_Far1 + Fus3PP => Far1
   GO:0006468
33. transport_out_of_the_nucleus: phos_Sst2 => Sst2
   GO:0006611
34. accelerated_hydr_GTP->GDP: G_alpha_GTP + G_beta_gamma_dimer + Sst2 => trimer_bound_to_receptor
   GO:0006461
35. transport_out_of_nucleus: Far1 => Far1_in_cytosol
   GO:0006611
36. Sst2_phos (phosphorylation): Sst2_in_nucleus + Fus3PP => phos_Sst2
   GO:0006468
37. Ste7_neg_phos (phosphorylation): complex3 + Fus3PP => inact_component
   GO:0006468
38. Ste7_phos_Kss1 (phosphorylation): unphos_Kss1 + complex3 => phos_Kss1
   GO:0006468
39. Ste11_neg_phos (phosphorylation): Fus3PP + complex2 => inact_component
   GO:0006468
40. degradation (degradation): inact_component => (nothing)
   GO:0043241
41. repression_through_Kss1: Ste12 + unphos_Kss1 => unphos_Kss1 + repr_complex
   GO:0043433
42. techn_input: (nothing) => repr_complex
   GO:0008150
43. accelerated_dephos_Kss1: phos_Kss1 + Fus3PP => unphos_Kss1
   GO:0006470
44. Kss1_dephos (dephosphorylation): Msg5 + phos_Kss1 => unphos_Kss1
   GO:0006470
45. receptor_phos (phosphorylation): Yck1/Yck2_at_pm + receptor_complex => inact_receptor
   GO:0006468
46. ubiquit_endocytosis (ubiquitination): inact_receptor => (nothing)
   GO:0016567, GO:0006897
47. Akr1_synthesis: (nothing) => Akr1
   GO:0006412
48. Akr1_binds_Yck1/Yck2 (protein complex formation): Akr1 => Yck1/Yck2_at_pm
   GO:0005515, GO:0006461

This is Sackmann2006 - mating pheromone response pathway of S.cerevisiae (BioModels MODEL1403040000).

Organism: Saccharomyces cerevisiae S288C

Sackmann2006 - mating pheromone response pathway of S.cerevisiae
This model is described in the article:
Application of Petri net based analysis techniques to signal transduction pathways
Sackmann A, Heiner M, Koch I.
BMC Bioinformatics. 2006 Nov 2;7:482.
Abstract:
BACKGROUND: Signal transduction pathways are usually modelled using classical quantitative methods, which are based on ordinary differential equations (ODEs). However, some difficulties are inherent in this approach. On the one hand, the kinetic parameters involved are often unknown and have to be estimated. With increasing size and complexity of signal transduction pathways, the estimation of missing kinetic data is not possible. On the other hand, ODEs based models do not support any explicit insights into possible (signal-) flows within the network. Moreover, a huge amount of qualitative data is available due to high-throughput techniques. In order to get information on the systems behaviour, qualitative analysis techniques have been developed. Applications of the known qualitative analysis methods concern mainly metabolic networks. Petri net theory provides a variety of established analysis techniques, which are also applicable to signal transduction models. In this context special properties have to be considered and new dedicated techniques have to be designed.
METHODS:We apply Petri net theory to model and analyse signal transduction pathways first qualitatively before continuing with quantitative analyses. This paper demonstrates how to build systematically a discrete model, which reflects provably the qualitative biological behaviour without any knowledge of kinetic parameters. The mating pheromone response pathway in Saccharomyces cerevisiae serves as case study.
RESULTS:We propose an approach for model validation of signal transduction pathways based on the network structure only. For this purpose, we introduce the new notion of feasible t-invariants, which represent minimal self-contained subnets being active under a given input situation. Each of these subnets stands for a signal flow in the system. We define maximal common transition sets (MCT-sets), which can be used for t-invariant examination and net decomposition into smallest biologically meaningful functional units.
CONCLUSION:The paper demonstrates how Petri net analysis techniques can promote a deeper understanding of signal transduction pathways. The new concepts of feasible t-invariants and MCT-sets have been proven to be useful for model validation and the interpretation of the biological system behaviour. Whereas MCT-sets provide a decomposition of the net into disjunctive subnets, feasible t-invariants describe subnets, which generally overlap. This work contributes to qualitative modelling and to the analysis of large biological networks by their fully automatic decomposition into biologically meaningful modules.